# Smox
Organism: Mus musculus
Protein name: Spermine oxidase

Ligands in cell-cell communication lists:
1. Shh (Sonic hedgehog protein): listed by Cain 2020